Organism: Saccharomyces cerevisiae S288C
EC: 2.4.1.34
Location: Mitochondrion. Cell membrane; Multi-pass membrane protein (Potential).
General function: Involved in 1,3-beta-D-glucan synthase activity
Specific function: Alternate catalytic subunit of the 1,3-beta-glucan synthase (GS). Synthesizes 1,3-beta-glucan, a major structural component of the yeast cell wall. Involved in cell wall synthesis, maintenance and cell wall remodeling

## Pathways
Starch and sucrose metabolism (PW002481); Starch and sucrose metabolism (ec00500)

## Reactions
1,3-beta-D-Glucan + Uridine 5'-diphosphate <=> Uridine diphosphate glucose + 1,3-beta-D-Glucan
Uridine diphosphate glucose => Uridine 5'-diphosphate + (1->3)-beta-D-glucan + hydron

## Metabolites
Uridine diphosphate glucose; Uridine 5'-diphosphate; UDP-D-glucose; hydron; 1,3-beta-D-Glucan

## Gene Ontology
Component: 1,3-beta-glucan synthase complex; cell part; membrane; macromolecular complex; protein complex
Function: catalytic activity; transferase activity; transferase activity, transferring glycosyl groups; UDP-glycosyltransferase activity; UDP-glucosyltransferase activity; 1,3-beta-glucan synthase activity
Process: beta-glucan metabolic process; 1,3-beta-glucan metabolic process; 1,3-beta-glucan biosynthetic process; metabolic process; primary metabolic process; carbohydrate metabolic process; polysaccharide metabolic process; glucan metabolic process; cellular glucan metabolic process

## References
PMID 7530227, PMID 7528927, PMID 7649185, PMID 7828729, PMID 7592316, PMID 7542741, PMID 14693557, PMID 9169871, PMID 7510323, PMID 7565718, PMID 8662910, PMID 8602515, PMID 11856368, PMID 12399379, PMID 12185837, PMID 14557538, PMID 14576278, PMID 15166135, PMID 16823961, PMID 18407956

Protein: 1,3-beta-glucan synthase component FKS1 (FKS1, YLR342W, UniProt P38631); also called 1,3-beta-D-glucan-UDP glucosyltransferase, Calcineurin dependent protein 1, Calcofluor white hypersensitivity protein 53, Echinocandin target gene protein 1, FK506 sensitivity protein 1, Glucan synthase of cerevisiae protein 1, Papulacandin B resistance protein 1